KRT36
Type: protein
Organism: Homo sapiens
Identifier: O76013
Protein name: Keratin, type I cuticular Ha6

Curated causal relations that act on it:
- SMURF1 (E3 ubiquitin-protein ligase SMURF1) acts, with unknown effect, on KRT36 by ubiquitination.
  Evidence (PMID 20804422; in vitro): Recombinant proteins were used to profile substrate ubiquitination by the Smurf1 ubiquitin ligase on a global scale using protein microarrays. T Proteins ubiquitinated on the protein microarray were confirmed as potential substrates of the Smurf1 activity using an off chip in vitro ubiquitination assay.